Organism: Pseudomonas aeruginosa PAO1
Location: Periplasm
General function: protein folding, cellular protein metabolic process

Reactions
periplasmic disulfide isomerase/thiol-disulphide oxidase (oxidized) + 2 Glutathione => periplasmic disulfide isomerase/thiol-disulphide oxidase (reduced) + Glutathione disulfide
fused thiol:disulfide interchange protein (reduced) + periplasmic disulfide isomerase/thiol-disulphide oxidase (oxidized) => fused thiol:disulfide interchange protein (oxidized) + periplasmic disulfide isomerase/thiol-disulphide oxidase (reduced)

Metabolites
Glutathione; Glutathione disulfide

Gene Ontology
Process: protein folding; cellular protein metabolic process

Protein: Thiol:disulfide interchange protein DsbG (dsbG, PA2476)